# 3-Hydroxy-OPC6-CoA
KEGG compound C16333

## Properties
- Formula: C37H60N7O19P3S
- Exact mass: 1031.2878
- Mol weight: 1031.90

## Reactions
- 3-Hydroxy-OPC6-CoA <=> trans-2-Enoyl-OPC6-CoA + H2O (R07893, EC 4.2.1.17, 4.2.1.74)
- 3-Hydroxy-OPC6-CoA + NAD+ <=> 3-Oxo-OPC6-CoA + NADH + H+ (R07894, EC 1.1.1.211, 1.1.1.35)

## Cross-references
- PubChem: 47205641
- NIKKAJI: J2.802.260C
